Kim2021 - Development of a Genome-Scale Metabolic Model and Phenome Analysis of the Probiotic Escherichia coli Strain Nissle 1917 (BioModels BIOMD0000001062): Biosynthesis of unsaturated fatty acids
Organism: Escherichia coli
3 reactions and 3 genes.
The model assigns no subsystems; reactions are grouped by the KEGG pathway of their KEGG reaction, so a group may be only a fragment of its pathway.

- H2O + Palmitoyl-CoA (n-C16:0CoA) → Coenzyme A + H+ + Hexadecanoate (n-C16:0) in the cytosol. Fatty-acid-CoA thioesterase (hexadecanoate) (EC 3.1.2.22, 3.1.2.2), encoded by tesB.
- H2O + Stearoyl-CoA (n-C18:0CoA) → Coenzyme A + H+ + Octadecanoate (n-C18:0) in the cytosol. Fatty-acid-CoA thioesterase (octadecanoate) (EC 3.1.2.2), encoded by tesB.
- (R)-3-Hydroxyoctadecanoyl-[acyl-carrier protein] → H2O + Trans-octadec-2-enoyl-[acyl-carrier protein] in the cytosol. 3-hydroxyacyl-[acyl-carrier-protein] dehydratase (n-C18:0) (EC 4.2.1.61, 4.2.1.-, 2.3.1.-), encoded by fabA or fabZ.